cpox (ZFIN:ZDB-GENE-030131-9884)
GO-CAM causal activity model. Organism: Danio rerio.

Annotated activities:
- cpox acts causally upstream of or within hemoglobin biosynthetic process [PMID 16483317]